MNXR203827: reaction in the MetaNetX namespace

Reaction: beta-D-Gal-(1->4)-beta-D-GlcNAc-(1->2)-alpha-D-Man-(1->3)-[beta-D-Gal-(1->4)-beta-D-GlcNAc-(1->2)-alpha-D-Man-(1->6)]-beta-D-Man-(1->4)-beta-D-GlcNAc + an N(4)-[beta-D-GlcNAc]-L-asparaginyl-[protein] = an N(4)-{beta-D-Gal-(1->4)-beta-D-GlcNAc-(1->2)-alpha-D-Man-(1->3)-[beta-D-Gal-(1->4)-beta-D-GlcNAc-(1->2)-alpha-D-Man-(1->6)]-beta-D-Man-(1->4)-beta-D-GlcNAc-(1->4)-beta-D-GlcNAc}-L-asparaginyl-[protein] + H2O
Not balanced or not checked.
Compounds:
- beta-D-Gal-(1->4)-beta-D-GlcNAc-(1->2)-alpha-D-Man-(1->3)-[beta-D-Gal-(1->4)-beta-D-GlcNAc-(1->2)-alpha-D-Man-(1->6)]-beta-D-Man-(1->4)-beta-D-GlcNAc (MNXM1115341; chebi:150372), C54H91N3O41, charge 0, SMILES CC(=O)N[C@@H]1[C@@H](O)[C@H](O[C@@H]2O[C@H](CO[C@H]3O[C@H](CO)[C@@H](O)[C@H](O)[C@@H]3O[C@@H]3O[C@H](CO)[C@@H](O[C@@H]4O[C@H](CO)[C@H](O)[C@H](O)[C@H]4O)[C@H](O)[C@H]3NC(C)=O)[C@@H](O)[C@H](O[C@H]3O[C@H](CO)[C@@H](O)[C@H](O)[C@@H]3O[C@@H]3O[C@H](CO)[C@@H](O[C@@H]4O[C@H](CO)[C@H](O)[C@H](O)[C@H]4O)[C@H](O)[C@H]3NC(C)=O)[C@@H]2O)[C@@H](CO)O[C@H]1O
- an N(4)-[beta-D-GlcNAc]-L-asparaginyl-[protein] (MNXM1563555; rheaG:20277)
- an N(4)-{beta-D-Gal-(1->4)-beta-D-GlcNAc-(1->2)-alpha-D-Man-(1->3)-[beta-D-Gal-(1->4)-beta-D-GlcNAc-(1->2)-alpha-D-Man-(1->6)]-beta-D-Man-(1->4)-beta-D-GlcNAc-(1->4)-beta-D-GlcNAc}-L-asparaginyl-[protein] (MNXM1563515; rheaG:20022)
- H2O (WATER; mnx:WATER), H2O, charge 0, SMILES [H]O[H]

The same reaction in each source database:
- Rhea 83995: an N(4)-{beta-D-Gal-(1->4)-beta-D-GlcNAc-(1->2)-alpha-D-Man-(1->3)-[beta-D-Gal-(1->4)-beta-D-GlcNAc-(1->2)-alpha-D-Man-(1->6)]-beta-D-Man-(1->4)-beta-D-GlcNAc-(1->4)-beta-D-GlcNAc}-L-asparaginyl-[protein] + H2O = an N(4)-[beta-D-GlcNAc]-L-asparaginyl-[protein] + beta-D-Gal-(1->4)-beta-D-GlcNAc-(1->2)-alpha-D-Man-(1->3)-[beta-D-Gal-(1->4)-beta-D-GlcNAc-(1->2)-alpha-D-Man-(1->6)]-beta-D-Man-(1->4)-beta-D-GlcNAc
